SAH_riboswitch regulon
Azotobacter vinelandii AvOP, RegPrecise 3

Biological process: Methionine metabolism
Effector: S-adenosylhomocysteine
Regulator family: RF01057
Regulog: SAH_riboswitch - Pseudomonadaceae
Regulator type: RNA regulatory element
Size: 1 genes in 1 operons
Method: comparative genomics reconstruction; positions are relative to the first gene's start codon

Regulated operons:
Operon ahcY
  Element: CCCTTCCGAGGGGCG... at -123 (score 65.1)
  ahcY (Avin_03570): Adenosylhomocysteinase (EC 3.3.1.1)
